Inhibition, 5-hydroxytryptamine transporter (5-HTT; SERT) leads to Increased, valve movement
Key event relationship 1317, AOP-Wiki
Upstream event: Inhibition, 5-hydroxytryptamine transporter (5-HTT; SERT)
Downstream event: Increased, valve movement

Part of:
- 5-hydroxytryptamine transporter (5-HTT; SERT) inhibition leading to population decline (AOP 97)
- 5-hydroxytryptamine transporter inhibition leading to decreased reproductive success and population decline (AOP 203)
- 5-hydroxytryptamine transporter inhibition leading to increased reproductive success and population increase (AOP 204)